Maleic Hydrazide
Danio rerio, Comparative Toxicogenomics Database, MeSH D008300

Effects on cell and tissue processes:
- Maleic Hydrazide results in decreased notochord morphogenesis, in Notochord (PMID 24136191)
